Organism: Homo sapiens

Receptors in cell-cell communication lists:
1. IL9R / IL2RG: listed by Kirouac 2010

Ligand: interleukin 9 (IL9)